Possible Homo sapiens genes, matched automatically to the figure's text: PIK3CA, PIK3CB, PIK3CD, PIK3CG, PIK3R3, PIK3R4, PIK3R5, PIK3R6, PIK3R1, PIK3R2, PTEN, MAPK8, MAPK9, MAPK10, ITGA2B, GP1BA

Caption: Schematic diagram of proposed model for MkMP-induced signaling in CD34+ HSPCs and its relationship to miRs in MkMPs. The model is based on the following pieces of evidence. Our data showed that a co-culture of CD34+ HSPCs with MkMPs activates the PI3K/Akt/mTOR and JNK signaling pathway toward cell expansion and megakaryocytic differentiation. Specifically, JNK and mTOR signaling are involved in late Mk differentiation (CD42b expression). A crosstalk between JNK and PI3K/Akt/mTOR was identified via the negative regulator of PI3K/Akt/mTOR signaling, PTEN. PI3K and PTEN were known major targets of miR-486-5p.
Paper: miR-486-5p and miR-22-3p Enable Megakaryocytic Differentiation of Hematopoietic Stem and Progenitor Cells without Thrombopoietin. Chen-Yuan Kao, et al. Int J Mol Sci. 2022 May;23(10):5355. PMC9141330, F7
Pathway figure: miR-486-5p and miR-22-3p Enable Megakaryocytic Differentiation of Hematopoietic Stem and Progenitor Cells without Thrombopoietin
